FMN biosynthesis in Methanococcoides burtonii (strain DSM 6242 / NBRC 107633 / OCM 468 / ACE-M)

Class: Cofactor biosynthesis

Sub-pathway: FMN from riboflavin (CTP route)
Step 1 of 1: Riboflavin kinase, gene ribK (Mbur_1724), UniProt Q12VB0, EC 2.7.1.161
  riboflavin + CTP = CDP + FMN + H(+) [RHEA:25021]
  Cofactors: Mg(2+)
  Function: Catalyzes the CTP-dependent phosphorylation of riboflavin (vitamin B2) to form flavin mononucleotide (FMN).
